Organism: Salmonella typhimurium (strain SL1344)

Regulator: HTH-type transcriptional regulator GalR, gene galR (SL1344_2989), UniProt E1WAQ4
  Function: Repressor of the galactose operon. Binds galactose as an inducer (By similarity).

Pathway: galactose metabolism (carbohydrate metabolism) in Salmonella typhimurium (strain SL1344).
